Type: synthetic organic, approved drug

Targets:
1. δ receptor [OPRD1] (agonist, partial agonist; pKi 8.1; human; PMID 9686407)
2. κ receptor [OPRK1] (antagonist; pKi 9.5; human; PMID 9686407)
3. μ receptor [OPRM1] (antagonist; pKi 9.5; human; PMID 9686407)

Ligand: nalmefene